Relations of Homo sapiens HECW1 in Comparative Toxicogenomics Database, through Pathway Commons
Pathway Commons computed the links between genes from records about chemicals. Many just mean that two genes share a chemical or a treatment in the cited papers.

HECW1 has its expression controlled by BRCA1 [PMID 25522274]; TGFB1 [PMID 30165855].
HECW1 has its state changed by CXCL8 [PMID 25435355, 28238931]; HSPA1A [PMID 25435355, 31730894].
HECW1 is affected by 17beta-estradiol [PMID 30165855]; 2-palmitoylglycerol [PMID 37199045]; Aflatoxin B2 alpha [PMID 30157460]; Arsenic [PMID 25304211]; N(alpha)-methyl-L-tryptophan [PMID 31054353]; Resveratrol [PMID 23557933]; aflatoxin B1 [PMID 30157460]; benzo[a]pyrene [PMID 25435355, 27901495, 30157460]; benzo[e]pyrene [PMID 30157460]; bisphenol A [PMID 29097150, 29275510, 31601247]; ethylparaben [PMID 37690743]; methapyrilene [PMID 30157460]; methylmercury chloride [PMID 34089799]; rotenone [PMID 29955902]; sodium arsenite [PMID 25879800, 37682722]; sulforaphane [PMID 31838189]; thimerosal [PMID 27188386]; valproic acid [PMID 29154799].